Caption: Schematic model of cytoophidia regulation by TOR. TOR complex in fission yeast consists of TORC1 and TORC2 sub-complexes, shown in green and blue, respectively. Under physiological conditions, exponentially growing cells exhibit normal Cts1 cytoophidia formation (depicted as yellow filaments). Proper cytoophidia formation is mediated by both TORC1 and TORC2 sub-complexes. Downstream effector proteins, such as the S6 kinases Gad8 (also an AGC kinase), Sck1, Sck2, and Psk1 mediate the proper formation of Cts1 cytoophidia, either by their immediate kinase action on CTPS or by their regulatory action on TORC1 and TORC2 targets. Crf1 transcriptional corepressor of ribosomal proteins also seems to play a key role in Cts1 filamentation via the TORC2 pathway. When TOR signaling is inhibited by drugs or does not function properly, such as in knockout mutants of TOR subunits or effector proteins, the Cts1 cytoophidia become significantly shorter and/or dissociate (bottom). RP, ribosomal protein; AGC, family of kinases named after three of its members: PKA, PKG, and PKC.
Paper: The TOR pathway modulates cytoophidium formation in Schizosaccharomyces pombe. Christos Andreadis, et al. J Biol Chem. 2019 Oct 4;294(40):14686-14703. PMC6779450, F9
Pathway figure: Schematic model of cytoophidia regulation by TOR
